A lipid-related gene of Rattus norvegicus (LIPID MAPS Proteome Database).

EC Number: 3.1.1.1
Summary: enzyme that is responsible for the hydrolysis of long-chain fatty acids and thioesters; may play a role in lipid metabolism and/or the detoxification of certain drugs [RGD, Feb 2006]
Similarity: Belongs to the type-B carboxylesterase/lipase family
KEGG pathways: Drug metabolism - other enzymes
GO component: Fcarboxylic ester hydrolase activity (IEA)
Domains: Alpha/Beta hydrolase fold; Carboxylesterase, type B; Carboxylesterase type B, active site; Carboxylesterase type B, conserved site

Together, these records describe Ces2c, carboxylesterase 2C (Rattus norvegicus).